A lipid-related gene of Mus musculus (LIPID MAPS Proteome Database).

EC Number: 1.2.1.n2
Biophysicochemical Properties: pH dependence: Optimum pH is 7.4. {ECO:0000269 PubMed:15220348};
Catalytic Activity: Hexadecanal + CoA + NADP(+) = hexadecanoyl-CoA + NADPH.
Function: Catalyzes the reduction of saturated fatty acyl-CoA with chain length C16 or C18 to fatty alcohols. {ECO:0000269 PubMed:15220348, ECO:0000269 PubMed:15220349}.
Similarity: Belongs to the fatty acyl-CoA reductase family. {ECO:0000305}.
Subcellular Location: Peroxisome membrane {ECO:0000305}; Single- pass membrane protein {ECO:0000305}.
Subunit: Interacts (via C-terminus) with PEX19, the interaction is required for targeting to peroxisomes. {ECO:0000250 UniProtKB:Q8WVX9}.
Tissue Specificity: Widely expressed. Expressed in all tissues examined. Highest expression seen in preputial gland. Expressed in the brain where large quantities of ether lipids are synthesized. {ECO:0000269 PubMed:15220348}.
KEGG pathways: Peroxisome
Reactome pathways: Peroxisomal lipid metabolism; Plasmalogen biosynthesis
GO function: fatty-acyl-CoA reductase (alcohol-forming) activity (IEA); long-chain-fatty-acyl-CoA reductase activity (IDA)
GO process: ether lipid biosynthetic process (IEA); glycerophospholipid biosynthetic process (IEA); long-chain fatty-acyl-CoA metabolic process (IEA); wax biosynthetic process (IDA)
GO component: integral component of membrane (IEA); peroxisomal membrane (IEA); peroxisome (IDA)
Domains: Fatty acyl-CoA reductase; Male sterility, NAD-binding; NAD(P)-binding domain

This is Far1, fatty acyl CoA reductase 1 (Mus musculus).